3-Methoxytyramine + Betalamic acid <=> 3-Methoxytyramine-betaxanthin + H2O
KEGG reaction R08831

## Equation
3-Methoxytyramine + Betalamic acid <=> 3-Methoxytyramine-betaxanthin + H2O

## Compounds
- H2O (C00001, H2O)
- 3-Methoxytyramine (C05587, C9H13NO2)
- Betalamic acid (C08538, C9H9NO5)
- 3-Methoxytyramine-betaxanthin (C17754, C18H20N2O6)

## Substrate-product pairs
- 3-Methoxytyramine / 3-Methoxytyramine-betaxanthin (RC01859)
- Betalamic acid / 3-Methoxytyramine-betaxanthin (RC02353)

## Pathways
- Betalain biosynthesis (map00965)

## Comment
- spontaneous

## References
- Strack D et al. Recent advances in betalain research. Phytochemistry 62:247-69 (2003) PMID:12620337
